Myo-inositol degradation into acetyl-CoA in Clostridium botulinum (strain Eklund 17B / Type B)

Class: Polyol metabolism

Sub-pathway: acetyl-CoA from myo-inositol
Step 2 of 7: Inosose dehydratase, gene iolE (CLL_A1306), UniProt B2TJ88, EC 4.2.1.44
  scyllo-inosose = 3D-3,5/4-trihydroxycyclohexane-1,2-dione + H2O [RHEA:14065]
  Cofactors: glutathione, Co(2+), Mn(2+)
  Function: Catalyzes the dehydration of inosose (2-keto-myo-inositol, 2KMI or 2,4,6/3,5-pentahydroxycyclohexanone) to 3D-(3,5/4)-trihydroxycyclohexane-1,2-dione (D-2,3-diketo-4-deoxy-epi-inositol).
  Evidence for the pathway: by sequence model
Step 3 of 7: 3D-(3,5/4)-trihydroxycyclohexane-1,2-dione hydrolase, gene iolD (CLL_A1304), UniProt B2TJ86, EC 3.7.1.22
  3D-3,5/4-trihydroxycyclohexane-1,2-dione + H2O = 5-deoxy-D-glucuronate + H(+) [RHEA:25836]
  Cofactors: Mg(2+), thiamine diphosphate
  Function: Involved in the cleavage of the C1-C2 bond of 3D-(3,5/4)-trihydroxycyclohexane-1,2-dione (THcHDO) to yield 5-deoxy-glucuronate (5DG).
  Evidence for the pathway: by sequence model
Step 5 of 7: 5-dehydro-2-deoxygluconokinase, gene iolC (CLL_A1302), UniProt B2TJ78, EC 2.7.1.92
  5-dehydro-2-deoxy-D-gluconate + ATP = 6-phospho-5-dehydro-2-deoxy-D-gluconate + ADP + H(+) [RHEA:13497]
  Evidence for the pathway: by sequence model
